A logical model

- GSK3b: levels 0-1. HGNC:4617 Reviews: Smith-Garvin, Annual Review of Immunology, 2009 (doi:10.1146/annurev.immunol.021908.132706): TCR signaling and activation. Riha, Self/nonself, 2010 (doi:10.4161/self.1.3.12968): CD28 co-signaling. Hemmings, Cold Spring Harbor Perspectives in Biology, 2012 (doi:10.1101/cshperspect.a011189): PI3K pathway. Newton, Frontiers in Immunology, 2012 (doi:10.3389/fimmu.2012.00151): PTEN in T cells. Okkenhaug, Annual Reviews. Immunology, 2013 (doi:10.1146/annurev-immunol-032712-095946): Signaling by PI3K. Hermida, Advances in Biological Regulation, 2017 (doi:10.1016/j.jbior.2017.06.003
- HPK1: symbol MAP4K1; levels 0-1. HGNC:6863 Reviews: Chuang, Advances in Immunology, 2015 (doi:10.1016/bs.ai.2015.09.006): MAP4Ks in Immunity.
- GADD45A: levels 0-1. HGNC:4095 Reviews: Rudd, Nature Immunoogy, 2005 (doi:10.1038/ni0405-368): Pathways of P38a activation in T cells. Papers: Salvador, Nature Immunology, 2005 (doi:10.1038/ni1176): P38 pathway mediated by ZAP70. - In murine CD4 and CD8 T cells.
- IkBa: symbol NFKBIA; levels 0-1. HGNC:7797 Reviews: Isakov, Annual Reviews. Immunology, 2002 (doi:10.1146/annurev.immunol.20.120701.074321): PKC theta in TCR/CD28 signaling. Schulze-Luehrmann, Immunity, 2006 (doi:10.1016/j.immuni.2006.10.010): TCR signaling to NFkB. Smith-Garvin, Annual Review of Immunology, 2009 (doi:10.1146/annurev.immunol.021908.132706): TCR signaling and activation. Riha, Self/nonself, 2010 (doi:10.4161/self.1.3.12968): CD28 co-signaling. Papers: Bauer, The Journal of Biological Chemistry, 2001 (doi:10.1074/jbc.M103098200): Akt and PKCtheta activation of NFkB. - In transfected Jurkat T cells.
- CHUK_IKBKB: symbol IKBKB; levels 0-1. HGNC:5960 HGNC:1974 Reviews: Isakov, Annual Reviews. Immunology, 2002 (doi:10.1146/annurev.immunol.20.120701.074321): PKC theta in TCR/CD28 signaling. Schulze-Luehrmann, Immunity, 2006 (doi:10.1016/j.immuni.2006.10.010): TCR signaling to NFkB. Smith-Garvin, Annual Review of Immunology, 2009 (doi:10.1146/annurev.immunol.021908.132706): TCR signaling and activation. Riha, Self/nonself, 2010 (doi:10.4161/self.1.3.12968): CD28 co-signaling. Indirect. Blonska, Cell Research, 2011 (doi:10.1038/cr.2010.182): NFkB activation by CARMA. Lupino, The Journal Immunology, 2012 (doi:10.4049/jimmunol.1102938)
- NEMO: symbol IKBKG; levels 0-1. HGNC:5961 Reviews: Schulze-Luehrmann, Immunity, 2006 (doi:10.1016/j.immuni.2006.10.010): TCR signaling to NFkB. Smith-Garvin, Annual Review of Immunology, 2009 (doi:10.1146/annurev.immunol.021908.132706): TCR signaling and activation. Riha, Self/nonself, 2010 (doi:10.4161/self.1.3.12968): CD28 co-signaling. Blonska, Cell Research, 2011 (doi:10.1038/cr.2010.182): NFkB activation by CARMA. Kannan, The International Journal of Biochemistry and Cell Biology, 2012 (doi:10.1016/j.biocel.2012.08.023): TCR signaling review.
- IP3: levels 0-1. Reviews: Kim, Experimental and Molecular Medicine, 2000 (doi:10.1038/emm.2000.18): PLCg mechanism of action. Smith-Garvin, Annual Review of Immunology, 2009 (doi:10.1146/annurev.immunol.021908.132706): TCR signaling and activation. Bartelt, Wiley interdisciplinary reviews. Systems biology and medicine, 2013 (doi:10.1002/wsbm.1194): LAT integrate signals from TCR.
- LYK: symbol ITK; levels 0-1. HGNC:6171 Reviews: Schaeffer, Current Opinion In Immunology, 2000 (doi:10.1016/S0952-7915(00)00088-1): Lck phosphorylates Itk and Rlk, and they phosphorylate and activates PLCg. Itk requires PIP3. ZAP70 indirectly mediates Itk phosphorylation. Rlk phosphorylates SLP76. Kane, Current Opinion in Immunology, 2000 (doi:10.1016/S0952-7915(00)00083-2): TCR signaling review. August, International Journal of Biochemistry, 2002 (doi:10.1016/S1357-2725(02)00068-7): Lck phosphorylates and activates ZAP70, Itk and Rlk. Zap70 phosphorylates LAT and SLP76. Itk and Rlk phosphorylate PLCg. Okkenhaug, Biochemi
- Malt1: levels 0-1. Reviews: Schulze-Luehrmann, Immunity, 2006 (doi:10.1016/j.immuni.2006.10.010): TCR signaling to NFkB. Smith-Garvin, Annual Review of Immunology, 2009 (doi:10.1146/annurev.immunol.021908.132706): TCR signaling and activation. Riha, Self/nonself, 2010 (doi:10.4161/self.1.3.12968): CD28 co-signaling. Blonska, Cell Research, 2011 (doi:10.1038/cr.2010.182): NFkB activation by CARMA. Papers:
- MAP2K1/2 or MEK1/2: symbol MAP2K1; levels 0-1. HGNC:6840 HGNC:6842 Reviews: Dong, Annual Review of Immunology, 2002 (doi:10.1146/annurev.immunol.20.091301.131133): MAP kinases in immune response. Smith-Garvin, Annual Review of Immunology, 2009 (doi:10.1146/annurev.immunol.021908.132706): TCR signaling and activation. Meng, Protein and Cell, 2011 (doi:10.1007/s13238-011-1113-3):Review of cJun. Papers: Appleman, Journal of Immunology, 2002, (doi:10.4049/jimmunol.168.6.2729): CD28 and TCR signals mediate PI3K activation and Cell Cycle progression. - In human primary T cells. Charvet, The Journal of Biological Chemistry, 2002 (doi:10.1074/jbc.
- MEKK1: symbol MAP3K1; levels 0-1. HGNC:6848 Reviews: Symons, TRENDs in Immunology, 2006 (10.1016/j.it.2005.11.007): MLK3 promotes JNK activation in Jurka T cells. Chuang, Advances in Immunology, 2015 (doi:10.1016/bs.ai.2015.09.006): MAP4Ks in Immunity.
- JNKK1 or MEK4 or MKK4: symbol MAP2K4; levels 0-1. HGNC:6844 Reviews: Dong, Annual Review of Immunology, 2002 (doi:10.1146/annurev.immunol.20.091301.131133): MAP kinases in immune response. Cuenda, The International Journal of Biochemistry and Cell Biology, 2002 (PMID:10785355): MKK4 activates JNK. Symons, TRENDs in Immunology, 2006 (10.1016/j.it.2005.11.007): MLK3 promotes JNK activation in Jurka T cells. Meng, Protein and Cell, 2011 (doi:10.1007/s13238-011-1113-3):Review of cJun. Chuang, Advances in Immunology, 2015 (doi:10.1016/bs.ai.2015.09.006): MAP4Ks in Immunity.
- MEKK11 or MLK3: symbol MAP3K11; levels 0-1. HGNC:6850 Reviews: Symons, TRENDs in Immunology, 2006 (10.1016/j.it.2005.11.007): MLK3 promotes JNK activation in Jurka T cells. Chuang, Advances in Immunology, 2015 (doi:10.1016/bs.ai.2015.09.006): MAP4Ks in Immunity.
- PDK1: symbol PDPK1; levels 0-1. HGNC:8816 Reviews: Vanhaesebroeck, the Biochemical Journal, 2000 (doi:10.1042/0264-6021:3460561): PI3K, PDK, and Akt activation. Bauer, Molecular Immunology, 2002 (doi:10.1016/S0161-5890(02)00011-1): PKC and Akt are partners in TCR/CD28 signaling. Schulze-Luehrmann, Immunity, 2006 (doi:10.1016/j.immuni.2006.10.010): TCR signaling to NFkB. Saibil, Current Opinion in Immunology, 2007 (doi:10.1016/j.coi.2007.08.005): Anergy and Cell Cycle. Buckler, Immunological Reviews, 2008 (doi:10.1111/j.1600-065X.2008.00650.x): Regulation of T cell responses by PTEN. Takada, Nature Reviews. Immunology, 2009 (
- p85a: symbol PIK3R1; levels 0-1. HGNC:8979 Reviews: Samstag, Advances in Enzime Regulation, 2005 (doi:10.1016/j.advenzreg.2005.02.005): PI3K activation by TCR and CD28. Schulze-Luehrmann, Immunity, 2006 (doi:10.1016/j.immuni.2006.10.010): TCR signaling to NFkB. Riha, Self/nonself, 2010 (doi:10.4161/self.1.3.12968): CD28 co-signaling. Kannan, The International Journal of Biochemistry and Cell Biology, 2012 (doi:10.1016/j.biocel.2012.08.023): TCR signaling review. Isakov, Frontiers In Immunology, 2012 (doi:10.3389/fimmu.2012.00273): Signals from CD28 to PKC theta. Gamper, Frontiers in Immunology, 2012 (10.3389/fimmu.2012.00312)
- Phosphatidylinositol 3-phosphate: symbol PIP3; levels 0-1. Reviews: Vanhaesebroeck, the Biochemical Journal, 2000 (doi:10.1042/0264-6021:3460561): PI3K, PDK, and Akt activation. Okkenhaug, Biochemical Society Transactions, 2004: PI3K role in T cell activation. Schulze-Luehrmann, Immunity, 2006 (doi:10.1016/j.immuni.2006.10.010): TCR signaling to NFkB. Gloire, Biochemical Society Transactions, 2007 (doi: 10.1042/BST035027710.1042/BST0350277): Review on SHIP-1. Buckler, Immunological Reviews, 2008 (doi:10.1111/j.1600-065X.2008.00650.x): Regulation of T cell responses by PTEN. Takada, Nature Reviews. Immunology, 2009 (doi:10.1038/nri2657): T cell homeost
- Akt1/2: symbol Akt; levels 0-1. HGNC:391 HGNC:392 Reviews: Vanhaesebroeck, the Biochemical Journal, 2000 (doi:10.1042/0264-6021:3460561): PI3K, PDK, and Akt activation. Bauer, Molecular Immunology, 2002 (doi:10.1016/S0161-5890(02)00011-1): PKC and Akt are partners in TCR/CD28 signaling. Isakov, Annual Reviews. Immunology, 2002 (doi:10.1146/annurev.immunol.20.120701.074321): PKC theta in TCR/CD28 signaling. Schulze-Luehrmann, Immunity, 2006 (doi:10.1016/j.immuni.2006.10.010): TCR signaling to NFkB. Saibil, Current Opinion in Immunology, 2007 (doi:10.1016/j.coi.2007.08.005): Anergy and Cell Cycle. Takada, Nature Reviews. Immun
- PLC gamma 1: symbol PLCg; levels 0-1. HGNC:9065 Reviews: Kim, Experimental and Molecular Medicine, 2000 (doi:10.1038/emm.2000.18): PLCg mechanism of action. Schaeffer, Current Opinion In Immunology, 2000 (doi:10.1016/S0952-7915(00)00088-1): Lck phosphorylates Itk and Rlk, and they phosphorylate and activates PLCg. Itk requires PIP3. ZAP70 indirectly mediates Itk phosphorylation. Rlk phosphorylates SLP76. Leo, Current Opinion In Immunology, 2002 (doi:10.1172/JCI200214942): LCP2(SLP76) is recruited to LAT through GADS(GRAP2), where it is phosphorylated. August, The Journal Of Biochemistry And Celullar Biology, 2002 (doi:10.1016/S135
- Cyc1: levels 0-1. HGNC:2579 Papers: Gotschel, Experimental Cell Research, 2008 (doi:10.1016/j.yexcr.2007.12.015):GSK3b regulates inhibitoon b-Catenin, AP-1 and CREB. - In mouse hepatocytes.
- FKHR: symbol Foxo1; levels 0-1. HGNC:3819 Reviews: Vanhaesebroeck, the Biochemical Journal, 2000 (doi:10.1042/0264-6021:3460561): PI3K, PDK, and Akt activation. Bauer, Molecular Immunology, 2002 (doi:10.1016/S0161-5890(02)00011-1): PKC and Akt are partners in TCR/CD28 signaling. Takada, Nature Reviews. Immunology, 2009 (doi:10.1038/nri2657): T cell homeostasis. Hemmings, Cold Spring Harbor Perspectives in Biology, 2012 (doi:10.1101/cshperspect.a011189): PI3K pathway. Newton, Frontiers in Immunology, 2012 (doi:10.3389/fimmu.2012.00151): PTEN in T cells. Gamper, Frontiers in Immunology, 2012 (doi:10.3389/fimmu.2012.00312): PI3
- P27K: symbol CDKN1B; levels 0-1. HGNC:1785 Reviews: Vanhaesebroeck, the Biochemical Journal, 2000 (doi:10.1042/0264-6021:3460561): PI3K, PDK, and Akt activation. Bauer, Molecular Immunology, 2002 (doi:10.1016/S0161-5890(02)00011-1): PKC and Akt are partners in TCR/CD28 signaling. Saibil, Current Opinion in Immunology, 2007 (doi:10.1016/j.coi.2007.08.005): Anergy and Cell Cycle. Takada, Nature Reviews. Immunology, 2009 (doi:10.1038/nri2657): T cell homeostasis. Hemmings, Cold Spring Harbor Perspectives in Biology, 2012 (doi:10.1101/cshperspect.a011189): PI3K pathway. Newton, Frontiers in Immunology, 2012 (doi:10.3389/fimmu.201
- P21C: symbol CDKN1A; levels 0-1. HGNC:1784 Reviews: Hemmings, Cold Spring Harbor Perspectives in Biology, 2012 (doi:10.1101/cshperspect.a011189): PI3K pathway. Papers: Ouyang, Nature, 2012 (doi:10.1038/nature11581): Foxo1-dependent transcriptional programs. - Mouse mutant T reg cells.
- BCL2L1: symbol Bclxl; levels 0-1. HGNC:992 Reviews: Vanhaesebroeck, the Biochemical Journal, 2000 (doi:10.1042/0264-6021:3460561): PI3K, PDK, and Akt activation. Bauer, Molecular Immunology, 2002 (doi:10.1016/S0161-5890(02)00011-1): PKC and Akt are partners in TCR/CD28 signaling. Isakov, Annual Reviews. Immunology, 2002 (doi:10.1146/annurev.immunol.20.120701.074321): Akt inhibits BAD and apoptosis. Okkenhaug, Biochemical Society Transactions, 2004 (doi:10.1042/): PI3K role in T cell activation. Takada, Nature Reviews. Immunology, 2009 (doi:10.1038/nri2657): T cell homeostasis. Riha, Self/nonself, 2010 (doi:10.4161/self.1.3.129
- Rheb2: symbol RHEBL1; levels 0-1. HGNC:21166 Gamper, Frontiers in Immunology, 2012 (10.3389/fimmu.2012.00312): PI3K, mTOR-dependent and -independent pathways. Okkenhaug, Annual Reviews. Immunology, 2013 (doi:10.1146/annurev-immunol-032712-095946): Signaling by PI3K. Indirect.
- RNF56: symbol CBLB; levels 0-1. HGNC:1542 Reviews: Thien, Biochemical Journal, 2005 (doi:10.1042/BJ20050892): CCBL and CBLB regulation. Schmitz, Science Signaling, 2009 (doi:10.1126/scisignal.276pe38): CBLB in T cells. Papers: Fang, Nature Immunology, 2001 (doi:10.1038/ni0901-870): CBLB inhibits p85. - In Jurkat T cells and mouse (C57BL/6) primary T cells. Naramura, Nature Immunology, 2002 (doi:10.1038/ni855): CBLB sets a threshold for TCR mediated signaling. - In murine primary CD4 T cells. Qiao, Molecular and Cellular Biology, 2008 (doi:10.1128/MCB.01505-07): CBLB regulation of NFkB activation. - In murine T cells.
- Activated CCBL: symbol CCBLp; levels 0-1. HGNC:1541 Reviews: Kane, Current Opinion in Immunology, 2000 (doi:10.1016/S0952-7915(00)00083-2): TCR signaling review. Duan, Immunity, 2004 (doi:10.1016/j.immuni.2004.06.012): CBL role in downregulation of signaling receptors. Thien, Biochemical Journal, 2005 (doi:10.1042/BJ20050892): CBL is activated by Fyn, it is recruited to the Signalosome after TCR engegment. It downregulates Z chain and Zap70 activity. Kannan, The International Journal of Biochemistry and Cell Biology, 2012 (doi:10.1016/j.biocel.2012.08.023): TCR signaling review. Bartelt, Wiley interdisciplinary reviews. Systems biolog
- CBL: symbol CCBL; levels 0-1. HGNC:1541 Reviews: Kane, Current Opinion in Immunology, 2000 (doi:10.1016/S0952-7915(00)00083-2): TCR signaling review. Thien, Biochemical Journal, 2005 (10.1042/BJ20050892): CBL is activated by Fyn, it is recruited to the Signalosome after TCR engegment. It downregulates Z chain and Zap70 activity. Bartelt, Wiley interdisciplinary reviews. Systems biology and medicine, 2013 (10.1002/wsbm.1194): LAT integrate signals from TCR. Papers: Naramura, Nature Immunology, 2002 (10.1038/ni855): CCBL induces ligand-induced TCR downmodulation.. - In murine primary CD4 T cells. Thien, The EMBO Journal, 200
- G25K: symbol CDC42; levels 0-1. HGNC:1736 Reviews: Tybulewicz, Current Opinion in Immunology, 2005 (doi:10.1016/j.coi.2005.04.003): Review on VAV proteins. Smith-Garvin, Annual Review of Immunology, 2009 (doi:10.1146/annurev.immunol.021908.132706): TCR signaling and activation. Bartelt, Wiley interdisciplinary reviews. Systems biology and medicine, 2013 (doi:10.1002/wsbm.1194): LAT integrate signals from TCR. Matalon, Immunological Reviews, 2013 (doi:10.1111/imr.12112): Actin remodeling Papers: Kim, Nature, 2000 (doi:10.1038/35004513): Regulations of WASp activation. - Purified recombinant proteins. Cannon, Immunity, 2001 (1
- TEP1: symbol PTEN; levels 0-1. HGNC:9588 Reviews: Harris, The Journal of Biological Chemistry (doi:10.1074/jbc.R700044200):Phosphoinositide Lipid Phosphatases. Buckler, Immunological Reviews, 2008 (doi:10.1111/j.1600-065X.2008.00650.x): Review on PTEN Hemmings, Cold Spring Harbor Perspectives in Biology, 2012 (doi:10.1101/cshperspect.a011189): PI3K pathway. Newton, Frontiers in Immunology, 2012 (doi:10.3389/fimmu.2012.00151): PTEN in T cells. Papers: Buckler, Journal of Immunology, 2006, (doi:10.4049/jimmunol.177.7.4262): PTEN imposes a requirement of CD28 costimulation for the induction of the PI3K pathway. - In murine (OT
- SHIP1: symbol INPP5D; levels 0-1. HGNC:6079 Reviews: Gloire, Biochemical Society Transactions, 2007 (doi: 10.1042/BST035027710.1042/BST0350277): Review on SHIP-1. Harris, The Journal of Biological Chemistry (doi:10.1074/jbc.R700044200):Phosphoinositide Lipid Phosphatases. Parry, Biochimica et Biophysica Acta, 2010 (10.1016/j.bbapap.2009.09.019): Review on SHIP-1. Balla, Physiological Reviews, 2013 (doi:10.1152/physrev.00028.2012): Phosphoinositides regulation. Srivastava, Frontiers in Immunology, 2013 (doi:10.3389/fimmu.2013.00288): Phosphoinositides regulation.
- Shp-1: symbol PTPN6; levels 0-1. Reviews: Pao, Annual Reviews Immunology, 2007 (doi: 10.1146/annurev.immunol.23.021704.115647): ERK phosphorylate Lck in S59, preventing PTPN6 recruitment and Lck inactivation. Huse, Journal Of Cell Science, 2009 (doi:10.1242/jcs.042762): Shp1 dephosphorylate Lck. Hebeisen, Journal of Clinical Investigation, 2013: ERK phosphorylates Lck and prevents its association with PTPN6 (SHP1). Papers: Stefanova, Nature Immunology, 2003 (doi:10.1038/ni895): ERK phosphorylates LCK and prevents PTPN6 (SHP1)-mediated LCK inhibition. - In mouse T cells, 5C.C7 T cells, and 293T cells.
- SHP2: symbol PTPN11; levels 0-1. HGNC:9644 Reviews: Saito, Immunological Reviews, 2003 (PMID:12670402): Negatve feedback of T cell activation. Pao, Annual Reviews Immunology, 2007 (doi:10.1146/annurev.immunol.23.021704.115647): Reviews on Phosphatases. Papers: Yamasaki, Journal of Biological Chemistry, 2001 (doi:10.1074/jbc.M105384200): GAB2 recruitment and activation. - In T cell lines: 21-1-8, Jurkat and 2B4. Yamasaki, Mollecular And Cellular Biology, 2003 (doi:10.1128/MCB.23.7.2515): GAB2 interacts with GRAP2 and GRB2 for inhibiting TCR signals. - Jurkat T, Jurkat J.EcoR cells, LAT-deficient Jurkat cell line J.CaM2.5, and
- LYP or PEP: symbol PTPN22; levels 0-1. HGNC:9652 Reviews: Pao, Annual Reviews Immunology, 2007 (doi:10.1146/annurev.immunol.23.021704.115647i): Reviews on Phosphatases. Chakraborty and Weiss, Nature Immunology, 2014 (doi:10.1038/ni.2940): PTPN22 dephosphorylates LCK pTyr394. Papers: Wu, The Journal Of Biological Chemistry, 2006 (doi:10.1074/jbc.M600498200): PTPN22(LYP) dephosphorylates and inhibits Lck, ZAP70,Vav, CD3e y TCRZ. - In Jurkat and 293T cells Vang, Nature Chemical Biology, 2012 (doi:10.1038/nchembio.916.): LYP inhibits TCR signaling. - In Human primary CD4 T cells and Jurkat cells.
- A20: symbol TNFAIP3; levels 0-1. HGNC:11896 Reviews: Harhaj, Immunological Reviews, 2012 (DOI:10.1111/j.1600-065X.2012.01100.x): A20 is expressed at a basal value in T cells, It is further induced/activated by IKK-NF-kB activation. Ma, Nature Reviews. Immunology, 2012 (DOI:10.1038/nri3313): A20 inhibits TCR-induced NF-kB activation. Papers: Duwel, The Journal of Immunology, 2009 (DOI: 10.4049/jimmunol.0803313): A20 deubiquitinates Malt1 complex and inhibits IKK and NF-kB activity. - In Jurkat T cells and Human T cells.
- DUSP14, DUSP16: symbol DUSP; levels 0-1. HGNC:3071 HGNC:17909 Reviews: Patterson, Biochemical Journal, 2009 (doi:10.1042/BJ20082234): Review on DUSPS. Papers: Kumabe, Microbiology and Immunology, 2010 (doi:10.1111/j.1348-0421.2009.00188.x): DUSP16 negatively regulates JNK. - In murine naive CD4 and CD8 T cells.
- CBP: symbol PAG1; levels 0-1. HGNC:30043 Reviews: Torgersen, The Journal of Biological Chemistry, 2001 (10.1074/jbc.C100014200): PAG regulates CSK during TCR signaling. Davidson, Mollecular And Cellular Biology, 2003 (10.1128/MCB.23.6.2017): PAG interacts with Csk to inhibit Lck activation. TCR ligation induces the disociation of PAG-Csk interaction and promotes T cell activation. Solheim, The Journal of Biological Chemistry, 2008 (10.1074/jbc.M705215200): PAG is phosphorylated by FYN which recruits CSK to the Immunological synapse. Salmond, Immunological Reviews, 2009 (10.1111/j.1600-065X.2008.00745.x): LCK and FYN functi
- PPP3CA/B or CALNA: symbol PPP3C; levels 0-1. HGNC:9314 HGNC:9315 Reviews: Macián, Oncogene, 2001 (doi:10.1038/sj.onc.1204386): NFAT and AP-1 activation. Hogan, Genes and Development, 2003 (doi:10.1101/gad.1102703.GENES): Calcineurin/NFAT pathway. Macian, Nature Reviews. Immunology, (doi:10.1038/nri1632): Review on NFAT Smith-Garvin, Annual Review of Immunology, 2009 (doi:10.1146/annurev.immunol.021908.132706): TCR signaling and activation. Liu, Immunological Reviews, 2009 (doi:10.1111/j.1600-065X.2008.00756.x): Cabin1 Gachet, General physiology and biophysics, 2009 (PMID: 20093726): Calcineuron/NFAT signaling.
- ADAPT78 or calcipressin: symbol RCAN1; levels 0-1. HGNC:3040 Reviews: Macian, Nature Reviews. Immunology, (doi:10.1038/nri1632): Review on NFAT Liu, Immunological Reviews, 2009 (doi:10.1111/j.1600-065X.2008.00756.x): Cabin1
- Calmodulin 1: symbol CALM1; levels 0-1. HGNC:1442 REviews: Macián, Oncogene, 2001 (doi:10.1038/sj.onc.1204386): NFAT and AP-1 activation. Hogan, Genes and Development, 2003 (doi:10.1101/gad.1102703.GENES): Calcineurin/NFAT pathway. Macian, Nature Reviews. Immunology, (doi:10.1038/nri1632): Review on NFAT Racioppi, TRENDS in Immunology, 2008 (doi:10.1016/j.it.2008.08.005): CAMKIV Smith-Garvin, Annual Review of Immunology, 2009 (doi:10.1146/annurev.immunol.021908.132706): TCR signaling and activation. Gachet, General physiology and biophysics, 2009 (PMID: 20093726): Calcineuron/NFAT signaling. Papers: Yu, The Journal of Immunology, 20
- Camk2a/b or CAMKA/B: symbol Camk2; levels 0-1. HGNC:1460 HGNC:1461 Reviews: Domańska-Janik, Acta neurobiologiae experimentalis, 1996 (PMID: 8768309): Review in Protein Serine/threonine kinases. Mayr, Nature Reviews. Molecular Cell Biology, 2001 (doi:10.1038/35085068): Review on CREB. Smith-Garvin, Annual Review of Immunology, 2009 (doi:10.1146/annurev.immunol.021908.132706): TCR signaling and activation.
- CAM kinase IV: symbol Camk4; levels 0-1. HGNC:1464 Reviews: Mayr, Nature Reviews. Molecular Cell Biology, 2001 (doi:10.1038/35085068): Review on CREB. Racioppi, TRENDS in Immunology, 2008 (doi:10.1016/j.it.2008.08.005): CAMKIV Smith-Garvin, Annual Review of Immunology, 2009 (doi:10.1146/annurev.immunol.021908.132706): TCR signaling and activation. Liu, Immunological Reviews, 2009 (doi:10.1111/j.1600-065X.2008.00756.x): Cabin1 Papers: Yu, The Journal of Immunology, 2001 (doi:10.4049/jimmunol.166.1.284): CREB activation by TCR/CD28 signals. - In EL4 T lymphoma cells.
- CARD11a: levels 0-1. Reviews: Schulze-Luehrmann, Immunity, 2006 (doi:10.1016/j.immuni.2006.10.010): TCR signaling to NFkB. Smith-Garvin, Annual Review of Immunology, 2009 (doi:10.1146/annurev.immunol.021908.132706): TCR signaling and activation. Riha, Self/nonself, 2010 (doi:10.4161/self.1.3.12968): CD28 co-signaling. Blonska, Cell Research, 2011 (doi:10.1038/cr.2010.182): NFkB activation by CARMA.
- CARMA1: symbol CARD11; levels 0-1. HGNC:16393 Reviews: Schulze-Luehrmann, Immunity, 2006 (doi:10.1016/j.immuni.2006.10.010): TCR signaling to NFkB. Smith-Garvin, Annual Review of Immunology, 2009 (doi:10.1146/annurev.immunol.021908.132706): TCR signaling and activation. Riha, Self/nonself, 2010 (doi:10.4161/self.1.3.12968): CD28 co-signaling. Blonska, Cell Research, 2011 (doi:10.1038/cr.2010.182): NFkB activation by CARMA.
- Akap79: symbol Akap5; levels 0-1. HGNC:375 Reviews: Macian, Nature Reviews. Immunology, (doi:10.1038/nri1632): Review on NFAT
- BCL2L8: symbol BAD; levels 0-1. HGNC:936 Reviews: Vanhaesebroeck, the Biochemical Journal, 2000 (doi:10.1042/0264-6021:3460561): PI3K, PDK, and Akt activation. Bauer, Molecular Immunology, 2002 (doi:10.1016/S0161-5890(02)00011-1): PKC and Akt are partners in TCR/CD28 signaling. Isakov, Annual Reviews. Immunology, 2002 (doi:10.1146/annurev.immunol.20.120701.074321): Akt inhibits BAD and apoptosis. Takada, Nature Reviews. Immunology, 2009 (doi:10.1038/nri2657): T cell homeostasis. Riha, Self/nonself, 2010 (doi:10.4161/self.1.3.12968): CD28 co-signaling. Hemmings, Cold Spring Harbor Perspectives in Biology, 2012 (doi:10.1101/cs
- CIPER: symbol Bcl10; levels 0-1. HGNC:989 Reviews: Schulze-Luehrmann, Immunity, 2006 (doi:10.1016/j.immuni.2006.10.010): TCR signaling to NFkB. Smith-Garvin, Annual Review of Immunology, 2009 (doi:10.1146/annurev.immunol.021908.132706): TCR signaling and activation. Riha, Self/nonself, 2010 (doi:10.4161/self.1.3.12968): CD28 co-signaling. Blonska, Cell Research, 2011 (doi:10.1038/cr.2010.182): NFkB activation by CARMA. Papers:
- Ca: levels 0-1. Reviews: Macián, Oncogene, 2001 (doi:10.1038/sj.onc.1204386): NFAT and AP-1 activation. Hogan, Genes and Development, 2003 (doi:10.1101/gad.1102703.GENES): Calcineurin/NFAT pathway. Racioppi, TRENDS in Immunology, 2008 (doi:10.1016/j.it.2008.08.005): CAMKIV Smith-Garvin, Annual Review of Immunology, 2009 (doi:10.1146/annurev.immunol.021908.132706): TCR signaling and activation. Brownlie, Nature Reviews. Immunology, 2013 (doi:10.1038/nri3403): Review on TCR signaling. Papers: Yu, The Journal of Immunology, 2001 (doi:10.4049/jimmunol.166.1.284): CREB activation by TCR/CD28 signals. - In EL4 T ly
- Cabin1: levels 0-1. HGNC:24187 Reviews: Liu, Immunological Reviews, 2009 (doi:10.1111/j.1600-065X.2008.00756.x): Cabin1

This is Rodríguez-Jorge2019 - Boolean model of TCR signaling for CD4 + T cell activation (SBML model, repository sybila/biodivine-boolean-models).



CD4+ T cells recognize antigens through their T cell receptors (TCRs); however, additional signals involving costimulatory receptors, for example, CD28, are required for proper T cell activation. Alternative costimulatory receptors have been proposed, including members of the Toll-like receptor (TLR) family, such as TLR5 and TLR2. To understand the molecular mechanism underlying a potential costimulatory role for TLR5, we generated detailed molecular maps and logical models for the TCR and TLR5 signaling pathways and a merged model for cross-interactions between the two pathways. Furthermore, we validated the resulting model by analyzing how T cells responded to the activation of these pathways alone or in combination, in terms of the activation of the transcriptional regulators CREB, AP-1 (c-Jun), and NF-κB (p65). Our merged model accurately predicted the experimental results, showing that the activation of TLR5 can play a similar role to that of CD28 activation with respect to AP-1, CREB, and NF-κB activation, thereby providing insights regarding the cross-regulation of these pathways in CD4+ T cells. (part 2 of 3)